Pathway figure: GSK-3A Promotes Oncogenic KRAS Function in Pancreatic Cancer via TAK1-TAB Stabilization and Regulation of Non-Canonical NFKB
Paper: GSK-3α Promotes Oncogenic KRAS Function in Pancreatic Cancer via TAK1-TAB Stabilization and Regulation of Non-Canonical NF-κB. Deepali Bang, et al. Cancer Discov. ;3(6):690-703. PMC3679268, F7
Text mining of the figure suggests these Homo sapiens genes: TAB1, GSK3A, RELB

Caption: In a normal cell, TAK1-TAB1 complex is minimally active and NF-κB pathway is dormant. However, mutant Kras leads to transcriptional upregulation of GSK-3α and GSK-3β, that can stabilize TAK1, TAB1 and TAK1-TAB1 complex leading to constitutive canonical NF-κB activation. GSK-3α also drives the non-canonical NF-κB pathway by promoting/stabilizing nuclear p52, thus leading to constitutive non-canonical NF-κB activation. NF-κB drives transcription of genes involved in survival, proliferation, metastasis that contributes to an aggressive pancreatic phenotype.
